RBM39: innate immunity interactions
Curated in InnateDB. Organism: Homo sapiens.

- EED interacts with RBM39 (physical association). anti bait coimmunoprecipitation, epithelial cell, prostate gland, PMID 24457600; affinity chromatography technology, PMID 24457600
- EZH2 interacts with RBM39 (physical association). anti bait coimmunoprecipitation, epithelial cell, prostate gland, PMID 24457600; affinity chromatography technology, PMID 24457600
- Phosphorylation of RBM39 by SRPK2 (phosphorylation reaction; SRPK2 as enzyme, RBM39 as enzyme target). protein kinase assay, PMID 23602568
- Phosphorylation of RBM39 by SRPK1 (phosphorylation reaction; SRPK1 as enzyme, RBM39 as enzyme target). protein kinase assay, PMID 23602568
- RBM39 physically associates with RBM39 (physical association). anti tag coimmunoprecipitation, embryonic kidney cell line, PMID 18753212
- RELA interacts with RBM39 (physical association). pull down, embryonic kidney cell line, PMID 18753212
- RNF2 interacts with RBM39 (physical association). anti bait coimmunoprecipitation, epithelial cell, prostate gland, PMID 24457600; affinity chromatography technology, PMID 24457600
- SUZ12 interacts with RBM39 (physical association). anti bait coimmunoprecipitation, epithelial cell, prostate gland, PMID 24457600; affinity chromatography technology, PMID 24457600